RHEA:82767: 2alpha,19beta-dihydroxyisomotiol + reduced [NADPH--hemoprotein reductase] + O2 = 2alpha-hydroxyismotiol-19-one + oxidized [NADPH--hemoprotein reductase] + 2 H2O + H(+)

Left side:
- 2alpha,19beta-dihydroxyisomotiol [2α,19β-dihydroxyisomotiol]: CHEBI:232482; formula C30H50O3, charge 0; SMILES CC(C)[C@H]1C[C@H](O)[C@@H]2[C@]1(C)CC[C@]1(C)C3=C(CC[C@@]21C)[C@@]1(C)C[C@@H](O)[C@H](O)C(C)(C)[C@@H]1CC3
- reduced [NADPH--hemoprotein reductase]: GENERIC:11964; reactive part FMNH2 (CHEBI:57618)
- O2 [dioxygen]: CHEBI:15379; formula O2, charge 0; SMILES O=O
Right side:
- 2alpha-hydroxyismotiol-19-one [2α-hydroxyismotiol-19-one]: CHEBI:232483; formula C30H48O3, charge 0; SMILES CC(C)[C@H]1CC(=O)[C@@H]2[C@]1(C)CC[C@]1(C)C3=C(CC[C@@]21C)[C@@]1(C)C[C@@H](O)[C@H](O)C(C)(C)[C@@H]1CC3
- oxidized [NADPH--hemoprotein reductase]: GENERIC:11965; reactive part FMN (CHEBI:58210)
- H(+) [hydron]: CHEBI:15378; formula H, charge 1; SMILES [H+]
- 2 x H2O [water]: CHEBI:15377; formula H2O, charge 0; SMILES O
Reaction SMILES (left to right): [H][C@@]12[C@@H](O)C[C@H](C(C)C)[C@@]1(C)CC[C@]1(C)C3=C(CC[C@@]21C)[C@@]1(C)C[C@@H](O)[C@H](O)C(C)(C)[C@]1([H])CC3.CC1=C(C)C=C2C(=C1)NC1=C(NC(=O)NC1=O)N2C[C@H](O)[C@H](O)[C@H](O)COP(=O)([O-])[O-].O=O>>[H][C@@]12C(=O)C[C@H](C(C)C)[C@@]1(C)CC[C@]1(C)C3=C(CC[C@@]21C)[C@@]1(C)C[C@@H](O)[C@H](O)C(C)(C)[C@]1([H])CC3.CC1=C(C)C=C2C(=C1)/N=C1/C(=O)[N-]C(=O)N=C1N2C[C@H](O)[C@H](O)[C@H](O)COP(=O)([O-])[O-].[H]O[H].[H]O[H].[H+]
Status: approved, chemically balanced.

Enzymes curated in Swiss-Prot (1 proteins, 1 organisms):
- Humicola fuscoatra (Tomato root rot fungus): fsoE, Cytochrome P450 monooxygenase fsoE (P9WEG9; physiological direction left-to-right; experimental; PMID:38654452)

Literature: PMID:38654452
